3-Methyl-2-oxopentanoate (cpd19026) in ModelSEED biochemistry

formula C6H9O3, charge -1, mass 130.0; SMILES CCC(C)C(=O)C(=O)[O-]; InChIKey JVQYSWDUAOAHFM-UHFFFAOYSA-M

Synonyms: 2-Oxo-3-methylvalerate

KEGG C03465; MetaCyc CPD-21103

Formed in:
- 2-Oxoglutarate + L-Isoleucine <=> L-Glutamate + 3-Methyl-2-oxopentanoate (rxn31232, EC 2.6.1.42)
Consumed in:
- H+ + Lipoamide + 3-Methyl-2-oxopentanoate <=> CO2 + S-(2-Methylbutanoyl)-dihydrolipoamide (rxn31250, EC 1.2.4.4)